1-Naphthoic Acid degradation pathway (EAWAG Biocatalysis/Biodegradation Database)

1-Naphthoic Acid Pathway Map
Substituted and non-substituted naphthoic acids are excreted by various bacteria, fungi, and algae as dextoxification/biotransformation products of methyl naphthalenes, phenanthrene and anthracene. In bacterial systems, naphthoic acids have been shown to accumulate in the spent medium when Pseudomonas putida CSV86 was grown in the presence of 1- and 2- methylnaphthalene (Mahajan et al. 1994).
Phale et al. (1995) reported the pathway for metabolism of 1-naphthoic acid by a soil bacterium, Pseudomonas maltophilia (now Stenotrophomonas maltophilia) CSV89. The degradation of 1-naphthoic acid is initiated by double hydroxylation of the aromatic ring adjacent to the one bearing the carboxyl group, resulting in the formation of 1,2-dihydroxy-8-carboxynaphthalene. The resultant diol was oxidized via 2-hydroxy-3-carboxy benzalpyruvate, 3-formyl salicylate, 2-hydroxyisophthalate, salicylate and catechol to TCA cycle intermediates, thus serving as the sole source of carbon and energy.
Organisms known to start this pathway: Stenotrophomonas maltophilia CSV89.

Reactions in order from the starting compound:
1. 1-Naphthoic acid + NADH + O2 + H+ => cis-1,2-Dihydroxy-1,2-dihydro-8-carboxynaphthalene + NAD+; catalysed by 1-naphthoic acid dioxygenase (EC 1.14.12.-); rule bt0367: vic-unsubstituted Aromatic to vic-Dihydrodihydroxyaromatic; reference: Phale PS, Mahajan MC, Vaidyanathan CS. Arch Microbiol (1995) 163(1): 42-7.
2. cis-1,2-Dihydroxy-1,2-dihydro-8-carboxynaphthalene => 1,2-Dihydroxy-8-carboxynaphthalene + 2H+ + 2e-; catalysed by cis-1,2-dihydroxy-1,2-dihydro-8-carboxynaphthalene dehydrogenase (EC 1.3.-.-); rule bt0255: vic-Dihydrodihydroxyaromatic to vic-Dihydroxyaromatic; reference: Phale PS, Mahajan MC, Vaidyanathan CS. Arch Microbiol (1995) 163(1): 42-7.
3. 1,2-Dihydroxy-8-carboxynaphthalene + O2 => 2-Carboxy-2-hydroxy-8-carboxychromene; catalysed by 1,2-dihydroxy-8-carboxynaphthalene dioxygenase (EC 1.13.-.-); reference: Phale PS, Mahajan MC, Vaidyanathan CS. Arch Microbiol (1995) 163(1): 42-7.
4. 2-Carboxy-2-hydroxy-8-carboxychromene => 2-Hydroxy-3-carboxybenzalpyruvate; catalysed by 2-carboxy-2-hydroxy-8-carboxychromene isomerase (EC 5.3.99.-); rule bt0434: Hemiacetal to Alcohol + Aldehyde; reference: Phale PS, Mahajan MC, Vaidyanathan CS. Arch Microbiol (1995) 163(1): 42-7.
5. 2-Hydroxy-3-carboxybenzalpyruvate + H2O => 3-Formylsalicylic acid + Pyruvate; catalysed by 2-hydroxy-3-carboxy-benzalpyruvate hydratase-aldolase (EC 4.1.2.-); reference: Phale PS, Mahajan MC, Vaidyanathan CS. Arch Microbiol (1995) 163(1): 42-7.
6. 3-Formylsalicylic acid + O2 + H2O => 2-Hydroxyisophthalic acid + H2O2; catalysed by 3-formylsalicylate oxidase (EC 1.2.3.-); rule bt0003: Aldehyde to Carboxylate; reference: Phale PS, Mahajan MC, Vaidyanathan CS. Arch Microbiol (1995) 163(1): 42-7.
7. 2-Hydroxyisophthalic acid => Salicylate + CO2; catalysed by 2-hydroxyisophthalate decarboxylase (EC 4.1.1.-); rule bt0051: 2- or 3- substituted Carboxylate to RH + CO2; reference: Phale PS, Mahajan MC, Vaidyanathan CS. Arch Microbiol (1995) 163(1): 42-7.

Text map:
                                                              from the
                    1-Naphthoic acid <------------------------1-Methylnaphthalene
            Stenotrophomonas maltophilia CSV89                Pathway
                            |
                            |
                            | 1-naphthoic acid dioxygenase
                            |
                            |
                            v
    cis-1,2-Dihydroxy-1,2-dihydro-8-carboxynaphthalene
                            |
                            | cis-1,2-dihydroxy-1,2-
                            | dihydro-8-carboxynaphthalene
                            | dehydrogenase
                            |
                            v
           1,2-Dihydroxy-8-carboxynaphthalene
                            |
                            | 1,2-dihydroxy-8-
                            | carboxynaphthalene
                            | dioxygenase
                            |
                            v
          2-Carboxy-2-hydroxy-8-carboxychromene
                            |
                            | 2-carboxy-2-hydroxy-
                            | 8-carboxychromene
                            | isomerase
                            |
                            v
            2-Hydroxy-3-carboxy-benzalpyruvate
                            |
                            | 2-hydroxy-3-
                            | carboxy-benzalpyruvate
                            | hydratase-aldolase
                            |
                            v
            3-Formylsalicyclic acid + Pyruvate
                            |
                            |
                            | 3-formylsalicylate oxidase
                            |
                            |
                            v
                2-Hydroxyisophthalic acid
                            |
                            |
                            | 2-hydroxyisophthalate
                            | decarboxylase
                            |
                            v
                       Salicylate
                            |
                            |
                            |
                            |
                            |
                            v
                          to the
                   Naphthalene Pathway